Curated chemical-gene interactions, Comparative Toxicogenomics Database
Organism: Rattus norvegicus

Effects on cell and tissue processes:
- [Benzo(a)pyrene affects hydrocarbon metabolic process] which results in decreased abundance of the compound, in Lung (PMID 36736873)

Compound: 3-hydroxybenzoic acid (MeSH C032948)
